# Electron transfer flavoprotein subunit beta (gene ETFB, UniProt Q2TBV3, BMDBP02122)

Organism: Bos taurus
Type: enzyme
General function: Energy production and conversion
Specific function: Heterodimeric electron transfer flavoprotein that accepts electrons from several mitochondrial dehydrogenases, including acyl-CoA dehydrogenases, glutaryl-CoA and sarcosine dehydrogenase. It transfers the electrons to the main mitochondrial respiratory chain via ETF-ubiquinone oxidoreductase. Required for normal mitochondrial fatty acid oxidation and normal amino acid metabolism. ETFB binds an AMP molecule that probably has a purely structural role.

## Associated metabolites
FAD